Regulon: TagR regulon
Species: Pediococcus pentosaceus ATCC 25745
Database: RegPrecise 3
Biological process: Tagatose utilization
Effector: Tagatose-6-phosphate
Regulator family: RpiR
Regulator locus tag: PEPE_0140
Regulog: TagR - Lactobacillaceae
Regulator type: Transcription factor
Regulation mode: repressor
Size: 4 genes in 2 operons
Method: comparative genomics reconstruction; positions are relative to the first gene's start codon

Regulated operons:
Operon tagK-tagAB-tagD
  Site: TGAAAACATTTACA at -60 (score 4.6)
  tagK (PEPE_0141): Tagatose-6-phosphate kinase (EC 2.7.1.144) / 1-phosphofructokinase
  tagAB (PEPE_0142): Tagatose-specific PTS EIIA component (EC 2.7.1.69) / Tagatose-specific PTS EIIBC component (EC 2.7.1.69)
  tagD (PEPE_0143): Tagatose 1,6-diphosphate aldolase (EC 4.1.2.40)
Operon tagR
  Site: TGTAAATGTTTTCA at -70 (score 4.6)
  tagR (PEPE_0140): Tagatose utilization transcriptional regulator TagR, RpiR family
